Pathway figure: Schematic representation of the shikimate pathway and several downstream biosynthetic pathways in S
Paper: An aroD Ochre Mutation Results in a Staphylococcus aureus Small Colony Variant That Can Undergo Phenotypic Switching via Two Alternative Mechanisms. Ping Zhang, et al. Front Microbiol. 2017;8:1001. PMC5449664, F1

Caption: Schematic representation of the shikimate pathway and several downstream biosynthetic pathways in S. aureus. The pathway is modified from KEGG (Kyoto Encyclopedia of Genes and Genomes) pathways: phenylalanine, tyrosine, and tryptophan biosynthesis, http://www.genome.jp/kegg/pathway/map/map00400.html.
